1-deoxy-D-xylulose 5-phosphate biosynthesis in Wigglesworthia glossinidia brevipalpis

Class: Metabolic intermediate biosynthesis

Sub-pathway: 1-deoxy-D-xylulose 5-phosphate from D-glyceraldehyde 3-phosphate and pyruvate
Step 1 of 1: 1-deoxy-D-xylulose-5-phosphate synthase, gene dxs (WIGBR1440), UniProt Q8D357, EC 2.2.1.7
  D-glyceraldehyde 3-phosphate + pyruvate + H(+) = 1-deoxy-D-xylulose 5-phosphate + CO2 [RHEA:12605]
  Cofactors: Mg(2+), thiamine diphosphate
  Evidence for the pathway: by sequence model
